Text mining of the figure suggests these Homo sapiens genes: TSC2, TSC1, RHEB

Caption: mTOR interacting with IR, AMPK and AMP. Triggering growth factors and insulin stimulate receptors on the cell membrane, activating Ras and PI3K. These pathways reduce TSC1/2 dephosphorylation and inactivation of mTORC1. The Ras pathway results in inhibitory activity of ERK and RSK on TSC1/2, while the PI3K/AKT pathway can be independently activated by mTORC2. TSC1/2 is responsible for the deactivation of mTORC1 by dephosphorylating and dissociating Rheb, which remains reversibly available. DNA damage and reduced intracellular energy stores accelerate the inhibitory activity of TSC through p53 and direct activity on AMPK. mTORC1 modulates expression of proteins responsible for cell growth and proliferation
Paper: A Perspective on
the Role of Metformin in Treating
Myalgic Encephalomyelitis/Chronic Fatigue Syndrome (ME/CFS) and Long
COVID. David Fineberg, et al. ACS Pharmacol Transl Sci. 2025 Sep 11;8(10). PMC12581109, F1
Pathway figure: mTOR interacting with IR, AMPK and AMP
